Reaction: (4Z,7Z,10Z,13Z,16Z,19Z)-docosahexaenoyl-CoA [side 1] = (4Z,7Z,10Z,13Z,16Z,19Z)-docosahexaenoyl-CoA [side 2]
Mass and charge balanced. Transport between compartments.
Compounds:
- (4Z,7Z,10Z,13Z,16Z,19Z)-docosahexaenoyl-CoA (MNXM1104405; chebi:74298), C43H62N7O17P3S, charge -4, SMILES CC/C=C\C/C=C\C/C=C\C/C=C\C/C=C\C/C=C\CCC(=O)SCCNC(=O)CCNC(=O)[C@H](O)C(C)(C)COP(=O)([O-])OP(=O)([O-])OC[C@H]1O[C@@H](N2C=NC3=C2N=CN=C3N)[C@H](O)[C@@H]1OP(=O)([O-])[O-]

The same reaction in each source database:
- BiGG: Cervonyl coenzyme A [peroxisome] = Cervonyl coenzyme A [cytosol]
- BiGG: Cervonyl coenzyme A [model boundary] = Cervonyl coenzyme A [cytosol]
- VMH: cervonyl coenzyme A [cytosol] => cervonyl coenzyme A [peroxisome]

Names: Fatty acid intracellular transport; Sink c226coa

Source identifiers: BiGG C226COAtx, BiGG SK_c226coa_c, VMH C226COAtx
MetaNetX MNXR96402
